Possible Homo sapiens genes, matched automatically to the figure's text: SREBF1, TFEB, PINK1, ATP13A2, LRRK2, ALDH1A1, GAPDH, ALDH2, MAL

Caption: Major efforts have been made in recent years to develop broad spectrum and/or organelle targeted antioxidant strategies, and enhanced autophagy, mitophagy, and lysosomal activities. Highlighted in this figure are some of the key events of metabolic, oxidative-reductive, and proteotoxic stress (in boxes), as well as molecules that have been tested in in vitro and animal models (in green) that target metabolism and autophagy/mitophagy/lysosomal pathways.
Paper: Mitochondrial function and autophagy: integrating proteotoxic, redox, and metabolic stress in Parkinson’s disease. Jianhua Zhang, et al. J Neurochem. ;144(6):691-709. PMC5897151, Figure 3
Pathway figure: Mitochondrial function and autophagy: integrating proteotoxic, redox, and metabolic stress in Parkinson’s disease
